A human signalling or metabolic network element (an asterisk marks a variant)

Definition:
PtdSer(outer) -- flippase+CDC50A -> PtdSer(inner)

Steps:
1) PtdSer(outer) (Phosphatidylserine) is converted or moved to PtdSer(inner) (Phosphatidylserine) by flippase+CDC50A ((ATP8A1, ATP8A2, ATP11A, ATP11C)+CDC50A).

Metabolites:
Phosphatidylserine (C02737)

Genes:
ATP8A1; ATPase phospholipid transporting 8A1 (GeneID 10396)
ATP8A2; ATPase phospholipid transporting 8A2 (GeneID 51761)
ATP11A; ATPase phospholipid transporting 11A (GeneID 23250)
ATP11C; ATPase phospholipid transporting 11C (GeneID 286410)
TMEM30A; transmembrane protein 30A (GeneID 55754)

The network described above: Translocation of phosphatidylserine to the inner leaflet
KEGG network element N01752, Homo sapiens
Type: Reference

Network maps:
Efferocytosis (nt06535)

References:
Shin HW and Takatsu H. Phosphatidylserine exposure in living cells. Crit Rev Biochem Mol Biol 55:166-178 (2020) doi:10.1080/10409238.2020.1758624
Andersen JP et al. P4-ATPases as Phospholipid Flippases-Structure, Function, and Enigmas. Front Physiol 7:275 (2016) doi:10.3389/fphys.2016.00275
